Sphingolipid biosynthesis pathway in C
Phytosphingosine-1-Phosphate Is a Signaling Molecule Involved in Miconazole Resistance in Sessile Candida albicans Cells. Davy Vandenbosch, et al. Antimicrob Agents Chemother. 2012 May;56(5):2290-2294. PMC3346612, F2

Sphingolipid biosynthesis pathway in C. albicans. Genes with significantly increased expression levels (P < 0.05) after miconazole treatment of sessile cells compared to untreated sessile cells are underlined. CoA, coenzyme A. MIP2C, mannosyl-diinositol-phosphorylceramide.

Text mining of the figure suggests these Homo sapiens genes: PROK2, CLTB, SPTLC1, SPTLC2
